# YTH domain-containing protein 1
KEGG ortholog K20100
Symbol: YTHDC1

Functional classification
- KEGG Orthology (KO) > Brite Hierarchies > Protein families: genetic information processing > Spliceosome
- Spliceosome > Other splicing related proteins > Spliceosome associated proteins (SAPs) > RNA binding proteins (RBPs)

Genes in model organisms
- Homo sapiens (human): YTHDC1
- Mus musculus (house mouse): Ythdc1
- Drosophila melanogaster (fruit fly): Ythdc1
- Arabidopsis thaliana (thale cress): AT4G11970
- Rattus norvegicus (rat): Ythdc1
- Danio rerio (zebrafish): ythdc1

Cross-references
- GO: 1990247

References
- Xu C et al. Structural basis for selective binding of m6A RNA by the YTHDC1 YTH domain. Nat Chem Biol 10:927-9 (2014) doi:10.1038/nchembio.1654
